Text mining of the figure suggests these Homo sapiens genes: CDH17, CD44, TLR4, GSK3B, SMAD4, MYD88, APC, CTNNB1, MT-CO2, HIF1A, GKN1, MAX, BCL2, STAT3, RASSF1

Caption: Cellular and molecular pathogenesis of Helicobacter pylori infection in gastric carcinogenesis. The phosphorylated CagA active in the SHP-2/MAPK pathway regulates MEK/extracellular signal-regulated kinase (ERK), RAS/cMyc, and NF-κB pathways as a result of the regulation of genes such as hypoxia-inducible factor 1 subunit alpha (HIF-1α), mucins (MUCs), suppressor of cytokine signaling (SOCS), COX-2, inducible nitric oxide synthase (iNOS), BCL2, signal transducer and activator of transcription 3 (STAT3), matrix metalloproteinases (MMPs), and SNAIL producing proliferation, differentiation, cell survival, and increased migration, invasion, and metastasis of cancer cells. CagA alters the tight junctions independently of phosphorylation. Vacuolating cytotoxin (VacA) alters the permeability of the mitochondrial membrane and favors apoptosis.
Paper: Genetic Alterations in Gastric Cancer Associated with Helicobacter pylori Infection. Claudia I. Rivas-Ortiz, et al. Front Med (Lausanne). 2017;4:47. PMC5411440, F1
Pathway figure: Cellular and molecular pathogenesis of Helicobacter pylori infection in gastric carcinogenesis
